ACP1 (Homo sapiens): relations recorded in PhosphoSitePlus

ACP1 has its phosphorylation controlled by LCK [PMID 9038134, 10671492, 10980198, 15951569, 16890200, 16946300 and 11 more].